Nucleosome, variant HTZ1-HTB1
Organism: Saccharomyces cerevisiae S288C
Complex Portal accession: CPX-1613
Assembly: Heterooctamer

Nucleosomes wrap and compact DNA into chromatin, limiting DNA accessibility to the cellular machineries which require DNA as a template. Histones thereby play a central role in transcription regulation, DNA repair, DNA replication and chromosomal stability. The H2A.Z nucleosome acts as a barrier that occludes the transcription start sites at the edge of the nucleosome-free region, potentially keeping promoters in a repressed state. The complex additionally helps position downstream nucleosomes in the coding region. SWR1 (CPX-2122) replaces the canonical H2A/H2B dimer at nucleosomes flanking histone-depleted regions, such as promoters, with the variant histone H2A.Z/H2B dimer.

Properties: 1.65 tight superhelical turns of 147 base pairs of DNA are wrapped around a histone octamer to form the nucleosome core. The H3-H4 heterodimers pair to form a tetramer through interactions of a four-helix bundle (alpha2 and alpha3 of H3 from each dimer). The association of this (H3-H4)2 tetramer with DNA is the first step in nucleosome assembly. Each H2A-H2B heterodimer binds to the (H3-H4)2 tetramer via another, homologous, four-helix bundle (alpha2 and alpha3 from both H2B and H4), joining the H2B and H4 histone folds.

Gene Ontology: chromatin organization (GO:0006325); nucleosome (GO:0000786); nucleus (GO:0005634); regulation of transcription, DNA-templated (GO:0006355)

Components:
- double-stranded DNA (CHEBI:4705), 1 copy
- HTB1 (Histone H2B.1, UniProt P02293), 2 copies
- HHF1 (Histone H4, UniProt P02309), 2 copies
- HHT1 (Histone H3, UniProt P61830), 2 copies
- HTZ1 (Histone H2A.Z, UniProt Q12692), 2 copies

Evidence: biological system reconstruction evidence based on paralogy evidence used in manual assertion (ECO:0005546)